MNXR164965: [histone H3]-lysine(79) N-trimethyltransferase

Reaction: a [histone H3]-L-lysine-79 + 3 S-adenosyl-L-methionine = a [histone H3] N6,N6,N6-trimethyl-L-lysine-79 + 3 S-adenosyl-L-homocysteine + 3 H(+)
Mass and charge balanced.
EC numbers: 2.1.1.360 ([histone H3]-lysine(79) N-trimethyltransferase)

The same reaction in each source database:
- MetaCyc RXN-20620: 3 S-adenosyl-L-methionine + a [histone H3]-L-lysine-79 => 3 S-adenosyl-L-homocysteine + a [histone H3] N6,N6,N6-trimethyl-L-lysine-79 + 3 H+
